MNXR178474: RXN0-6272.c

Reaction: G6345-MONOMER + PHOSPHO-DPIA = G6346-MONOMER + PHOSPHO-DPIB
Not balanced or not checked.

The same reaction in each source database:
- ModelSEED rxn28734 (RXN0-6272.c): G6346-MONOMER + PHOSPHO-DPIB = G6345-MONOMER + PHOSPHO-DPIA
